1,3-beta-D-Galactosyl-(alpha-1,4-L-fucosyl)-N-acetyl-D-glucosaminyl- R (cpd02947) in ModelSEED biochemistry

formula C20H34NO15R, charge 0, mass 529.0; SMILES *O[C@@H]1O[C@H](CO)[C@@H](O[C@@H]2O[C@@H](C)[C@@H](O)[C@@H](O)[C@@H]2O)[C@H](O[C@@H]2O[C@H](CO)[C@H](O)[C@H](O)[C@H]2O)[C@H]1NC(C)=O

Synonyms: 1,3-beta-D-Galactosyl-(alpha-1,4-L-fucosyl)-N-acetyl-D-glucosaminyl-R; Lewis-a-epitope; a Lewis a epitope; a beta-D-galactosyl-(1->3)-[alpha-L-fucosyl-(1->4)]-N-acetyl-beta-D-glucosaminyl derivative; a histo-blood group Lea antigen; beta-D-Gal-(1->3)-[alpha-L-Fuc-(1->4)]-beta-D-GlcNAc-OR; beta-D-galactosyl-(1->3)-[(alpha-L-fucosyl)-(1->4)]-N-acetyl-beta-D-glucosaminyl-[protein]; betaGal-(1->3)-[alpha-Fuc-(1->4)-betaGlcNac]-(1->R)[

KEGG C04850; MetaCyc 13-BETA-D-GALACTOSYL-14-ALPHA-L-FU, Lewis-a-epitope; ChEBI 140304

Formed in:
- GDP-L-fucose + 1,3-beta-D-Galactosyl-N-acetyl-D-glucosaminyl-R <=> GDP + H+ + 1,3-beta-D-Galactosyl-(alpha-1,4-L-fucosyl)-N-acetyl-D-glucosaminyl- R (rxn03132, EC 2.4.1.65)
- 1,3-beta-D-Galactosyl-N-acetyl-D-glucosaminyl-R + GUANOSINE_DIPHOSPHATE_FUCOSE <=> GDP + H+ + 1,3-beta-D-Galactosyl-(alpha-1,4-L-fucosyl)-N-acetyl-D-glucosaminyl- R (rxn17610, EC 2.4.1.65)
- 1,3-beta-D-Galactosyl-N-acetyl-D-glucosaminyl-R + GDP-beta-L-fucose <=> GDP + H+ + 1,3-beta-D-Galactosyl-(alpha-1,4-L-fucosyl)-N-acetyl-D-glucosaminyl- R (rxn42479, EC 2.4.1.65)
Consumed in:
- 1,3-beta-D-Galactosyl-(alpha-1,4-L-fucosyl)-N-acetyl-D-glucosaminyl- R + GDP-beta-L-fucose <=> GDP + H+ + Antigen-Leb (rxn46953)